Organism: Aspergillus oryzae RIB40
Core enzymes: NR-PKS

Genes, in cluster order
- aflT (BAE71313.1): ABC transporter AflT
- pksA (BAE71314.1): polyketide synthase PksA
- nor-1 (BAE71315.1): short-chain dehydrogenase/reductase Nor-1
- fas-2 (BAE71316.1): fatty acid synthase subunit alpha Fas-2
- fas-1 (BAE71317.1): fatty acid synthase subunit beta Fas-1
- aflR (BAE71318.1): transcription factor AlfR
- aflJ (BAE71319.1): transcriptional coactivator AflJ
- adhA (BAE71320.1): short-chain dehydrogenase/reductase AdhA
- estA (BAE71321.1): esterase EstA
- norA (BAE71322.1): aldo-keto reductase NorA
- ver-1 (BAE71323.1): short-chain dehydrogenase/reductase Ver-1
- verA (BAE71324.1): cytochrome P450 monooxygenase VerA
- avnA (BAE71325.1): cytochrome P450 monooxygenase AvnA
- verB (BAE71326.1): cytochrome P450 monooxygenase VerB
- avfA (BAE71327.1): short-chain dehydrogenase/reductase AvfA
- omtB (BAE71328.1): methyltransferase OmtB
- omtA (BAE71329.1): methyltransferase OmtA
- ordA (BAE71330.1): cytochrome P450 monooxygenase OrdA
- vbs (BAE71331.1): glucose-methanol-choline family oxidoreductase Vbs
- cypX (BAE71332.1): cytochrome P450 monooxygenase CypX
- moxY (BAE71333.1): FAD-dependent monooxygenase MoxY
- ordB (BAE71334.1): short-chain dehydrogenase/reductase OrdB
- hypA (BAE71335.1): dioxygenase HypA

References: PMID 16391082, doi:10.1128/AEM.72.1.484-490.2006

The cluster makes aflatoxins (FunBGCs FBGC00042).